Bmp1-tribromopyrrole-2-carboxylate (cpd37051) in ModelSEED biochemistry

formula C19H26Br3N4O9PR2S, charge 0; SMILES *[NH2+][C@@H](COP(=O)([O-])OCC(C)(C)[C@@H](O)C(=O)NCCC(=O)NCCSC(=O)c1[nH]c(Br)c(Br)c1Br)C(*)=O

Synonyms: O-[S-(3,4,5-tribromopyrrole-2-carbonyl)pantetheine-4'-phosphoryl]serine residue; a 3,4,5-tribromo-1H-pyrrole-2-carbonyl-[Bmp1 prolyl-carrier protein]

MetaCyc Bmp1-tribromopyrrole-2-carboxylate; ChEBI 140456

Formed in:
- O2 + H+ + HBr + FADH2 + Bmp1-dibromopyrrole-2-carboxylate <=> 2 H2O + FAD + Bmp1-tribromopyrrole-2-carboxylate (rxn43226)
- 3 O2 + 3 H+ + 3 HBr + 3 FADH2 + Bmp1-pyrrole-2-carboxylate <=> 6 H2O + 3 FAD + Bmp1-tribromopyrrole-2-carboxylate (rxn47162, EC 1.14.19.57)
Consumed in:
- H2O + Bmp1-tribromopyrrole-2-carboxylate <=> H+ + ACP + tribromopyrrole-2-carboxylate (rxn46296)